Proposed mechanisms for NFKB activation
Nrf2 and NF-κB and Their Concerted Modulation in Cancer Pathogenesis and Progression. Ilaria Bellezza, et al. Cancers (Basel). 2010 Jun;2(2):483-497. PMC3835087, Scheme 2

Proposed mechanisms for NF-κB activation. In basal conditions NF-κB is sequestered in the cytoplasm by IκBα. Upon stimulation, IκBα is rapidly phosphorylated at Ser32 and 36 by the IKK complex and degraded by the 26 S proteasome (classical pathway); DNA damage induces CK2 activation that leads to phosphorylation of IκBα at Ser293 and proteasome degradation (atypical pathway); oxidative stress induces Syk protein tyrosine kinase activation leading to IkBα Tyr42 phosphorylation and proteasome degradation (Oxidative stress-induced pathway). The released NF-κB dimer translocates to the nucleus and activates target genes by binding with high affinity to κB elements. External stimuli induce NIK and IKKα-dependent proteasomal processing of p100 into p52, which translocates to the nucleus and binds to DNA in association with RelB (alternative pathway).

Possible Homo sapiens genes, matched automatically to the figure's text: CHUK, RELB, CSNK2B, NFKBIA, CSNK2A2, SYK, IKBKG, CSNK2A1
